CCDC57: innate immunity interactions
Curated in InnateDB. Organism: Homo sapiens.

AES interacts with CCDC57 (physical association). two hybrid, PMID 25416956
AQP1 interacts with CCDC57 (physical association). two hybrid, PMID 25416956